EC 1.7.2.8: hydrazine dehydrogenase (BRENDA)
Reaction: hydrazine + 4 ferricytochrome c = N2 + 4 ferrocytochrome c
Class: Oxidoreductases > Acting on other nitrogenous compounds as donors > With a cytochrome as acceptor
Synonyms: HAO, HDH, hydrazine oxidoreductase, hydrazine-oxidizing enzyme, hydroxylamine oxidoreductase, hzoB
KEGG pathways: Microbial metabolism in diverse environments; Nitrogen metabolism
MetaCyc pathways: ammonia oxidation II (anaerobic)

Protein in Candidatus Jettenia caeni: hzoB (A0P951) [Shimamura 2007]; KSU1_D0438 (A9ZRZ6) (KSU1_D0438 (A9ZRZ6): gene hao) [Shimamura 2008]; studied in [Ali 2015]
Natural substrates and products in Candidatus Jettenia caeni: hydrazine-oxidizing enzyme (HZO, wich has no activity with hydroxylamine) and hydroxylamine oxidoreductase (HAO, which oxidizes hydroxylamine and hydrazine) occur both in planctomycete KSU-1 [Shimamura 2007]; HAO is an indispensable enzyme and well conserved in anammox bacteria [Shimamura 2008]; hydrazine + ferricytochrome c -> N2 + ferrocytochrome c [Ali 2015]
Substrates and products in Candidatus Jettenia caeni: hydrazine + 2,6-dichloroindophenol -> ? + reduced 2,6-dichloroindophenol [Shimamura 2007]; hydrazine + ferricyanide -> ? + ferrocyanide [Shimamura 2007]; hydrazine + ferricytochrome c -> ? + ferrocytochrome c [Shimamura 2007]; hydrazine + methylthiazolyltetrazolium bromide -> ? + reduced methylthiazolyltetrazolium bromide (reduction of methylthiazolyltetrazolium bromide via phenazine methosulfate) [Shimamura 2007]; hydrazine + phenazine methosulfate -> ? + reduced phenazine methosulfate [Shimamura 2007]; no activity with NAD+, hydroxylamine is not a substrate for hydrazine-oxidizing enzyme HZOB [Shimamura 2007]; hydrazine + 3-(4,5-dimethyl-2-thiazolyl)-2,5-diphenyl-2H-tetrazolium bromide -> ? + reduced methylthiazolyltetrazolium bromide (reduction of 3-(4,5-dimethyl-2-thiazolyl)-2,5-diphenyl-2H-tetrazolium bromide via phenazine methosulfate) [Shimamura 2008]; hydrazine + NH3 + 3-(4,5-dimethyl-2-thiazolyl)-2,5-diphenyl-2H-tetrazolium bromide -> ? [Shimamura 2008]; hydrazine + NH3 + phenazine methosulfate -> ? [Shimamura 2008]; hydroxylamine + 3-(4,5-dimethyl-2-thiazolyl)-2,5-diphenyl-2H-tetrazolium bromide -> ? + reduced 3-(4,5-dimethyl-2-thiazolyl)-2,5-diphenyl-2H-tetrazolium bromide (reduction of methylthiazolyltetrazolium bromide via phenazine methosulfate) [Shimamura 2008]; hydroxylamine + NH3 + 3-(4,5-dimethyl-2-thiazolyl)-2,5-diphenyl-2H-tetrazolium bromide -> ? [Shimamura 2008]; hydroxylamine + NH3 + phenazine methosulfate -> NO2 + H2O + reduced phenazine methosulfate [Shimamura 2008]
Cofactors in Candidatus Jettenia caeni: heme (the 62000 Da subunits contains eight heme) [Shimamura 2007]; cytochrome P468 (chromophore) [Shimamura 2008]; cytochrome P468 (the enzyme has a cytochrome P468 chromophore) [Shimamura 2008]; heme (c-heme content is 16.1 per 18000 Da protein) [Shimamura 2008]; heme (the hao gene indicats eight c-type heme binding motifs and is a multiheme protein containing covalently bound c-type heme) [Shimamura 2008]; the sequence deduced from the hao gene indicates eight c-type heme binding motifs [Shimamura 2008]; phenazine methosulfate [Shimamura 2008]
Inhibitors (-) in Candidatus Jettenia caeni: hydroxylamine (inhibits activity with hydrazine as substrate) [Shimamura 2007]
Ki in Candidatus Jettenia caeni: 0.0024 mM for hydroxylamine (pH 8.0, 35°C) [Shimamura 2007]
KM in Candidatus Jettenia caeni: 0.0055 mM for hydrazine (pH 8.0, 35°C) [Shimamura 2007]; 0.025 mM for hydrazine (pH 8.0, 35°C) [Shimamura 2008]; 0.033 mM for hydroxylamine (pH 8.0, 35°C) [Shimamura 2008]
Specific activity in Candidatus Jettenia caeni: 5.8 µmol/min/mg (reaction with ferricytochrome c) [Shimamura 2007]; 9.6 µmol/min/mg [Shimamura 2008]; 9.6 µmol/min/mg (partially purified native enzyme) [Shimamura 2008]
Subunits in Candidatus Jettenia caeni: dimer (2 * 62000, SDS-PAGE) [Shimamura 2007]; dimer (2 * 53000, SDS-PAGE) [Shimamura 2008]
Molecular weight in Candidatus Jettenia caeni: 62000 Da (2 * 62000, SDS-PAGE) [Shimamura 2007]; 130000 Da (gel filtration) [Shimamura 2007]; 53000 Da (2 * 53000, SDS-PAGE) [Shimamura 2008]; 118000 Da (gel filtration) [Shimamura 2008]
pH optimum in Candidatus Jettenia caeni: 7.5-8.5 [Shimamura 2007]; 8 (assay at) [Shimamura 2008]; 8-8.5 [Shimamura 2008]
Temperature optimum in Candidatus Jettenia caeni: 35 °C (assay at) [Shimamura 2007, Shimamura 2008]; 65 °C [Shimamura 2008]
pH stability in Candidatus Jettenia caeni: 6-9 (35°C, 10 min, stable) [Shimamura 2007]; 5-9 (35°C, 20 min, stable) [Shimamura 2008]
Thermal stability in Candidatus Jettenia caeni: 60 °C (pH 8.0, 2 min, stable below) [Shimamura 2008]
Cloning in Candidatus Jettenia caeni: hao gene, indicating DNA and amino acid sequence determination and analysis [Shimamura 2008]
Purification in Candidatus Jettenia caeni: hydroxylamine oxidoreductase (HAO) is purified from anammox sludge in which an anammox bacterium, strain KSU-1, is dominant [Shimamura 2008]; native enzyme 15fold by anion exchange chromatography and gel filtration [Shimamura 2008]
Names used in Candidatus Jettenia caeni: hydrazine-oxidizing enzyme [Shimamura 2007]; hzoB [Shimamura 2007]; HAO [Shimamura 2008]; HDH [Ali 2015]

Protein in Candidatus Kuenenia stuttgartiensis: studied in [Jetten 2005, Jetten 2001, Wang 2016, de Almeida 2015, Maalcke 2016, Kartal 2011, Dietl 2019, Akram 2019]
Natural substrates and products in Candidatus Kuenenia stuttgartiensis: the enzyme is involved in anaerobic ammonium oxidation. Anaerobic ammonium oxidation is very important in the oceanic nitrogen cycle [Jetten 2005]; the enzyme is involved in the anaerobic oxidation of ammonium [Jetten 2001]; hydrazine + ferricytochrome c -> N2 + ferrocytochrome c [de Almeida 2015, Kartal 2011]; hydrazine + ferricytochrome c -> N2 + ferrocytochrome c (highly specific for hydrazine oxidation activity) [Maalcke 2016]; hydrazine + 4 ferricytochrome c -> N2 + 4 ferrocytochrome c [Dietl 2019, Akram 2019]
Substrates and products in Candidatus Kuenenia stuttgartiensis: hydroxylamine does not serve as a substrate [Maalcke 2016]
Cofactors in Candidatus Kuenenia stuttgartiensis: heme (the enzyme possessesg eight bound heme molecules) [Maalcke 2016]; cytochrome c [Dietl 2019, Akram 2019]; heme [Dietl 2019, Akram 2019]
Inhibitors (-) in Candidatus Kuenenia stuttgartiensis: hydroxylamine (strong competitive inhibitor) [Maalcke 2016]; nitric oxide (strong competitive inhibitor) [Maalcke 2016]
Ki in Candidatus Kuenenia stuttgartiensis: 0.0025 mM for nitric oxide (at pH 7.0 and 37°C) [Maalcke 2016]; 0.0079 mM for hydroxylamine (at pH 7.0 and 37°C) [Maalcke 2016]
KM in Candidatus Kuenenia stuttgartiensis: 0.01 mM for hydrazine (at pH 7.0 and 37°C) [Maalcke 2016]
kcat in Candidatus Kuenenia stuttgartiensis: 3-6 s-1 for hydrazine (at pH 7.0 and 37°C) [Maalcke 2016]
kcat/KM in Candidatus Kuenenia stuttgartiensis: 3500 mM-1 s-1 for hydrazine (at pH 7.0 and 37°C) [Maalcke 2016]
Specific activity in Candidatus Kuenenia stuttgartiensis: 0.55 µmol/min/mg (crude extract, at pH 7.0 and 37°C) [Maalcke 2016]; 8.4 µmol/min/mg (after 15fold purification, at pH 7.0 and 37°C) [Maalcke 2016]
Expression in Candidatus Kuenenia stuttgartiensis: down-regulated (a nitrite shock of 500 mg leads to a decrease in mRNA level) [Wang 2016]; down-regulated (nitrite shocks of up to 400 mg lead to an increase in mRNA level) [Wang 2016]
Localisation in Candidatus Kuenenia stuttgartiensis: anammoxosome (the organelle is surrounded by ladderane lipids and exclusively contains the hydrazine oxidoreductase as the major protein to combine nitrite and ammonia in a one-to-one fashion) [Jetten 2005]; anammoxosome (the enzyme is present only inside a cytoplasmic membrane-bounded region, which makes up about 3060% of the cell volume. The anammoxosome is completely surrounded by a compartment containing the nucleoide and ribosomes, and so resembles structurally the pirellulosome in other planctomycetes) [Jetten 2001]
Subunits in Candidatus Kuenenia stuttgartiensis: homotrimer (3 * 65000, calculated from amino acid seuqence) [de Almeida 2015]; homotrimer (3 * 67000, SDS-PAGE) [Maalcke 2016]; homotrimer (3 * 62272, calculated from amino acid sequence) [Maalcke 2016]; heterododecamer (x * 570400, X-ray crystallography) [Dietl 2019]
Molecular weight in Candidatus Kuenenia stuttgartiensis: 65000 Da [de Almeida 2015]; 200000 Da (gel filtration) [de Almeida 2015, Maalcke 2016]; 67000 Da (3 * 67000, SDS-PAGE) [Maalcke 2016]; 201800 Da (MALDI-TOF mass spectrometry) [Maalcke 2016]
Crystal structure in Candidatus Kuenenia stuttgartiensis: hanging drop vapor diffusion method, using 1.5 M ammonium sulfate, 1% (v/v) Tween 20 [Dietl 2019]; hanging drop vapor diffusion method, using 8-9% (w/v) polyethylene glycol 4000 and 0.25 M (NH4)2SO4 [Akram 2019]
Cloning in Candidatus Kuenenia stuttgartiensis: expressed in Escherichia coli BL21 cells [Akram 2019]
Purification in Candidatus Kuenenia stuttgartiensis: Q Sepharose column chromatography and hydroxyapatite column chromatography [Maalcke 2016]; Ni-NTA column chromatography, hydroxyapatite column chromatography and Superose 6 gel filtration [Dietl 2019]; Ni-affinity column chromatography and Superdex 75 gel filtration [Akram 2019]
Application in Candidatus Kuenenia stuttgartiensis: anaerobic ammonium oxidation is a very good alternative for treatment of high strength nitrogenous waste streams. The introduction of anaerobic ammonium oxidation to N-removal would lead to a 90% reduction in operational costs. Anammox would replace the conventional denitrification step and would also save half of the nitrification aeration costs [Jetten 2005]; environmental protection (the application of anammox to nitrogen removal would lead to a reduction of operational costs of up to 90%. The process targets wastewaters that contain much ammonium and little organic material, such as sludge digestor effluents. Anammox would replace the conventional denitrification step completely and would also save half of the nitrification aeration costs) [Jetten 2001]
Names used in Candidatus Kuenenia stuttgartiensis: HDH [Wang 2016, de Almeida 2015, Maalcke 2016, Kartal 2011, Akram 2019]; HAOr-DH [Dietl 2019]

Protein in Candidatus Brocadia anammoxidans: hydroxylamine oxidoreductase is purified and characterized from an anaerobic ammonium-oxidizing (Anammox) enrichment culture [Schalk 2000]; studied in [Jetten 2005, Jetten 2001]
Natural substrates and products in Candidatus Brocadia anammoxidans: the enzyme is involved in the pathway of anaerobic ammonium oxidation [Schalk 2000]; the enzyme is involved in anaerobic ammonium oxidation. Anaerobic ammonium oxidation is very important in the oceanic nitrogen cycle [Jetten 2005]; the enzyme is involved in the anaerobic oxidation of ammonium [Jetten 2001]
Substrates and products in Candidatus Brocadia anammoxidans: hydrazine + 2,6-dichlorophenolindophenol -> N2 + reduced 2,6-dichlorophenolindophenol [Schalk 2000]; hydrazine + ferricyanide -> N2 + ferrocyanide (ferricyanide as the electron acceptor results in the highest specific activity. Hydrazine is solely converted to N2) [Schalk 2000]; hydrazine + ferricytochrome -> N2 + ferrocytochrome (horse heart cytochrome. Hydrazine is solely converted to N2) [Schalk 2000]; hydrazine + methylthiazolyltetrazolium bromide -> N2 + reduced methylthiazolyltetrazolium bromide (reduction of methylthiazolyltetrazolium bromide via phenazine methosulfate. Hydrazine is solely converted to N2) [Schalk 2000]; hydroxylamine + 2,6-dichlorophenolindophenol -> N2O + reduced 2,6-dichlorophenolindophenol (horse heart cytochrome. The conversion of hydroxylamine by the enzyme results in the formation of NO and N2O. A small amount of NO2- is measured, but this is probably due to the chemical reaction of NO. No other nitrogen compounds are detected; product: small amounts of NO are also formed) [Schalk 2000]; hydroxylamine + ferricyanide -> N2O + ferrocyanide (ferricyanide as the electron acceptor results in the highest specific activity. The conversion of hydroxylamine by the enzyme results in the formation of NO and N2O. A small amount of NO2- is measured, but this is probably due to the chemical reaction of NO. No other nitrogen compounds are detected; product: small amounts of NO are also formed) [Schalk 2000]; hydroxylamine + ferricytochrome -> N2O + ferrocytochrome (horse heart cytochrome. The conversion of hydroxylamine by the enzyme results in the formation of NO and N2O. A small amount of NO2- is measured, but this is probably due to the chemical reaction of NO. No other nitrogen compounds are detected; product: small amounts of NO are also formed) [Schalk 2000]; hydroxylamine + methylthiazolyltetrazolium bromide -> N2O + reduced methylthiazolyltetrazolium bromide (the conversion of hydroxylamine by the enzyme results in the formation of NO and N2O. A small amount of NO2- is measured, but this is probably due to the chemical reaction of NO. No other nitrogen compounds are detected; product: small amounts of NO are also formed) [Schalk 2000]; methanol is not a substrate, no activity with NAD+, benzyl viologen and Wurster's blue. The enzyme from anaerobic ammonium-oxidizing (Anammox) enrichment culture is also capable of reducing NO to N2O with a specific activity of 2.9 units/mg at room temperature. Reduction of nitrite in the presence of reduced methyl viologen results in the production of N2O and some NO (below 5%). No other nitrogen compounds are detected. In the presence of ascorbate and PMS, no nitrite conversion is observed [Schalk 2000]
Cofactors in Candidatus Brocadia anammoxidans: heme (1 mol of enzyme contains 26 mol hemes) [Schalk 2000]
Inhibitors (-) in Candidatus Brocadia anammoxidans: cyanide (addition of 0.035 mM, 0.085 mM, or 0.35 mM cyanide results in 25%, 50%, and 95% inhibition, respectively) [Schalk 2000]; H2O2 (0.0004 mM, 0.004 mM, and 0.04 mM results in a loss of activity of 30%, 75%, and 90%, respectively) [Schalk 2000]; hydrazine (competes strongly with hydroxylamine. Addition of 0.015 mM, 0.035 mM, and 0.35 mM results in 15%, 50%, and 85% inhibition, respectively) [Schalk 2000]; sodium azide, methanol, sodium nitrite, and the chelating agent EDTA do not inhibit enzyme activity [Schalk 2000]; SDS (activity in the presence of 0.75%, 3%, and 8% SDS is reduced by 20%, 50%, and 95%, respectively) [Schalk 2000]
KM in Candidatus Brocadia anammoxidans: 0.018 mM for hydrazine (pH 8.0, 35°C, reduction of methylthiazolyltetrazolium bromide via phenazine methosulfate) [Schalk 2000]; 0.026 mM for hydroxylamine (pH 8.0, 35°C, reduction of methylthiazolyltetrazolium bromide via phenazine methosulfate) [Schalk 2000]; 0.127 mM for hydroxylamine (pH 8.0, 65°C, reduction of methylthiazolyltetrazolium bromide via phenazine methosulfate) [Schalk 2000]
Localisation in Candidatus Brocadia anammoxidans: anammoxosome (the organelle is surrounded by ladderane lipids and exclusively contains the hydrazine oxidoreductase as the major protein to combine nitrite and ammonia in a one-to-one fashion) [Jetten 2005]; anammoxosome (the enzyme is present only inside a cytoplasmic membrane-bounded region, which makes up about 3060% of the cell volume. The anammoxosome is completely surrounded by a compartment containing the nucleoide and ribosomes, and so resembles structurally the pirellulosome in other planctomycetes) [Jetten 2001]
Subunits in Candidatus Brocadia anammoxidans: dimer (2 * 58000, SDS-PAGE) [Schalk 2000]
Molecular weight in Candidatus Brocadia anammoxidans: 58000 Da (2 * 58000, SDS-PAGE) [Schalk 2000]; 150000 Da (gel filtration) [Schalk 2000]; 183000 Da (nondenaturing PAGE) [Schalk 2000]
pH optimum in Candidatus Brocadia anammoxidans: 8 [Schalk 2000]
Temperature optimum in Candidatus Brocadia anammoxidans: 35 °C (assay at) [Schalk 2000]; 65 °C (highest activity with hydroxylamine as substrate) [Schalk 2000]
pI in Candidatus Brocadia anammoxidans: 5.5 (isoelectric focusing) [Schalk 2000]
Application in Candidatus Brocadia anammoxidans: anaerobic ammonium oxidation is a very good alternative for treatment of high strength nitrogenous waste streams. The introduction of anaerobic ammonium oxidation to N-removal would lead to a 90% reduction in operational costs. Anammox would replace the conventional denitrification step and would also save half of the nitrification aeration costs [Jetten 2005]; the application of anammox to nitrogen removal would lead to a reduction of operational costs of up to 90%. The process targets wastewaters that contain much ammonium and little organic material, such as sludge digestor effluents. Anammox would replace the conventional denitrification step completely and would also save half of the nitrification aeration costs [Jetten 2001]
Names used in Candidatus Brocadia anammoxidans: HAO [Schalk 2000]; hydroxylamine oxidoreductase [Schalk 2000]

Protein in Nitrosomonas europaea: studied in [Kostera 2008, Fernandez 2008, Cedervall 2009]
Reaction and mechanism in Nitrosomonas europaea: hydroxylamine + NH3 + acceptor = N2 + H2O + reduced acceptor (catalytic mechanism, overview) [Kostera 2008]; hydroxylamine + NH3 + acceptor = N2 + H2O + reduced acceptor (the meso tyrosyl residue enhances the binding of hydroxylamine, and increases the stability of a FeIIINO intermediate, while behaving indifferently in the FeIINO form, catalytic mechanism, modelling, overview) [Fernandez 2008]
Natural substrates and products in Nitrosomonas europaea: hydroxylamine + NH3 + cytochrome c-554 -> NO2 + H2O + reduced cytochrome c-554 (the ammonia-oxidizing bacterium Nitrosomonas europaea normally catalyzes the four-electron oxidation of hydroxylamine to nitrite, which is the second step in ammonia-dependent respiration. In the presence of methyl viologen monocation radical, HAO can catalyze the reduction of nitric oxide to ammonia, reaction of by cytochrome c nitrite reductase , EC 1.7.2.2, overview) [Kostera 2008]; hydroxylamine + 2 acceptor + H2O -> nitrite + 2 reduced acceptor + H+ [Cedervall 2009]
Substrates and products in Nitrosomonas europaea: hydroxylamine + NH3 + cytochrome c-554 -> NO2 + H2O + reduced cytochrome c-554 [Kostera 2008]; the enzyme catalyzes the four-electron oxidation of NH2OH to nitrite under aerobic conditions, HAO reacts with NO radical and NH2OH under reducing conditions [Kostera 2008]; the enzyme catalyzes the conversion of hydroxylamine to nitrite, with a complicate arrangement of heme groups in three subunits [Fernandez 2008]
Cofactors in Nitrosomonas europaea: cytochrome c554 (a soluble 26.1-kDa tetraheme protein that is quite abundant in the periplasm of Nitrosomas europaea and is the acceptor of the electrons from HAO in vivo) [Kostera 2008]; cytochrome P460 (heme-containing cofactor, overview) [Kostera 2008]; heme (several, structure and organization, overview) [Kostera 2008]; cytochrome P460 (cytochrome P460 heme, c-type heme, and planar heme, structure modelling, overview) [Fernandez 2008]; heme (each monomer contains seven c-type hemes and one heme P460) [Cedervall 2009]
Metals and ions in Nitrosomonas europaea: Fe2+ (as Fe(II)NO in the c-type heme) [Fernandez 2008]
KM in Nitrosomonas europaea: kinetics, both reaction steps show first-order dependence on nitric oxide [Kostera 2008]
Subunits in Nitrosomonas europaea: arrangement of the eight hemes within one subunit of hydroxylamine oxidoreductase, structure, overview [Kostera 2008]; trimer (complicate arrangement of heme groups in three subunits. As a distinctive feature, the protein has a covalent linkage between a tyrosyl residue of one subunit and a meso carbon atom of the heme active site of another) [Fernandez 2008]; homotrimer (3 * 67100, calculated from amino acid sequence) [Cedervall 2009]
Molecular weight in Nitrosomonas europaea: 67100 Da (3 * 67100, calculated from amino acid sequence) [Cedervall 2009]
Crystal structure in Nitrosomonas europaea: microbatch-under-oil method, using 0.1 M potassium nitrate, 0.1 M MES pH 7.5 and 46%(v/v) PEG 400 [Cedervall 2009]
Purification in Nitrosomonas europaea: ammonium sulfate precipitation, Sepharose CL-6B column chromatography, Sephadex G-100 gel filtration, and DEAE-Sephacel column chromatography [Cedervall 2009]
Names used in Nitrosomonas europaea: HAO [Kostera 2008, Cedervall 2009]; hydroxylamine oxidoreductase [Kostera 2008, Cedervall 2009]

Protein in Candidatus Brocadia fulgida: studied in [Akram 2021, Akram 2019]
Natural substrates and products in Candidatus Brocadia fulgida: hydrazine + 4 ferricytochrome c -> N2 + 4 ferrocytochrome c [Akram 2019]
Substrates and products in Candidatus Brocadia fulgida: hydrazine + 4 bovine heart ferricytochrome c -> N2 + 4 bovine heart ferrocytochrome c [Akram 2021]
Cofactors in Candidatus Brocadia fulgida: cytochrome c [Akram 2019]; heme [Akram 2019]
Inhibitors (-) in Candidatus Brocadia fulgida: hydroxylamine [Akram 2021]
KM in Candidatus Brocadia fulgida: 0.0076 mM for hydrazine (at pH 7.0 and 35°C) [Akram 2021]
kcat in Candidatus Brocadia fulgida: 1.7 s-1 for hydrazine (at pH 7.0 and 35°C) [Akram 2021]
kcat/KM in Candidatus Brocadia fulgida: 220 mM-1 s-1 for hydrazine (at pH 7.0 and 35°C) [Akram 2021]
Subunits in Candidatus Brocadia fulgida: trimer (3 * 66900, calculated from amino acid sequence) [Akram 2021]
Molecular weight in Candidatus Brocadia fulgida: 200700 Da (gel filtration) [Akram 2021]
Cloning in Candidatus Brocadia fulgida: expressed in Escherichia coli BL21 cells [Akram 2019]
Purification in Candidatus Brocadia fulgida: Q Sepharose column chromatography, hydroxyapatite column chromatography and Superose 6 gel filtration [Akram 2021]; Ni-affinity column chromatography and Superdex 75 gel filtration [Akram 2019]
Names used in Candidatus Brocadia fulgida: HDH [Akram 2021, Akram 2019]

Protein in uncultured bacterium: from an anammox bacteria culture bioreactor upflow [Yin 2015]; from anaerobic ammonium-oxidizing granules [Peng 2019]
Natural substrates and products in uncultured bacterium: hydrazine + 4 ferricytochrome c -> N2 + 4 ferrocytochrome c [Peng 2019]
Cofactors in uncultured bacterium: coenzyme Q (CoQ, an essential component participating in the electron transfer from enzyme HDH to cytochrome bc1 complex. HDH activity can be recovered with exogenous CoQ addition) [Yin 2015]; cytochrome c (in a cytochrome bc1 complex) [Yin 2015]
Activators (+) in uncultured bacterium: coenzyme Q (CoQ, activates) [Yin 2015]; reduced graphene oxide has much better electron transfer ability compared to coenzyme Q, resulting in a higher activation of the enzyme [Yin 2015]; reduced graphene oxide (RGO, highly activating, optimal at 100 mg/l in the nedium) [Yin 2015]
Function in uncultured bacterium: metabolism (enzyme in volved in nitrogen removal, hydrazine dehydrogenase (HDH), nitrite reductase (NIR), and nitrate reductase (NAR), are all stimulated by reduced graphene oxide) [Yin 2015]
Expression in uncultured bacterium: up-regulated (silver nanoparticles up-regulate the expression of the enzyme) [Peng 2019]
Localisation in uncultured bacterium: anammoxosome [Yin 2015]
Names used in uncultured bacterium: HDH [Yin 2015, Peng 2019]

Protein in Candidatus Maribeggiatoa: studied in [MacGregor 2013]
Substrates and products in Candidatus Maribeggiatoa: hydrazine + 3-(4,5-dimethyl-2-thiazolyl)-2,5-diphenyl-2H-tetrazolium bromide -> N2 + reduced 3-(4,5-dimethyl-2-thiazolyl)-2,5-diphenyl-2H-tetrazolium bromide [MacGregor 2013]; enzyme shows hydroxylamine oxidase, hydrazine oxidase, and nitrite reductase activities [MacGregor 2013]
Cofactors in Candidatus Maribeggiatoa: heme (enzyme is predicted to be a octaheme cytochrome) [MacGregor 2013]
Specific activity in Candidatus Maribeggiatoa: 0.46 µmol/min/mg (pH 8.0, temperature not specified in the publication) [MacGregor 2013]
Localisation in Candidatus Maribeggiatoa: extracellular [MacGregor 2013]
Post-translational modification in Candidatus Maribeggiatoa: proteolytic modification (sequence contains a predicted signal peptide) [MacGregor 2013]
Subunits in Candidatus Maribeggiatoa: x * 54900, calculated, without predicted signalpeptide, x * 50000, SDS-PAGE [MacGregor 2013]
Molecular weight in Candidatus Maribeggiatoa: 50000 Da (x * 54900, calculated, without predicted signalpeptide, x * 50000, SDS-PAGE) [MacGregor 2013]; 54900 Da (x * 54900, calculated, without predicted signalpeptide, x * 50000, SDS-PAGE) [MacGregor 2013]
Purification in Candidatus Maribeggiatoa: partial, enzyme shows a deep orange-red colour [MacGregor 2013]

Protein in Candidatus Scalindua brodae: studied in [Jetten 2005]
Natural substrates and products in Candidatus Scalindua brodae: the enzyme is involved in anaerobic ammonium oxidation. Anaerobic ammonium oxidation is very important in the oceanic nitrogen cycle [Jetten 2005]
Localisation in Candidatus Scalindua brodae: anammoxosome (the organelle is surrounded by ladderane lipids and exclusively contains the hydrazine oxidoreductase as the major protein to combine nitrite and ammonia in a one-to-one fashion) [Jetten 2005]
Application in Candidatus Scalindua brodae: anaerobic ammonium oxidation is a very good alternative for treatment of high strength nitrogenous waste streams. The introduction of anaerobic ammonium oxidation to N-removal would lead to a 90% reduction in operational costs. Anammox would replace the conventional denitrification step and would also save half of the nitrification aeration costs [Jetten 2005]

Protein in uncultured bacterium KSU-1: from an anammox bacteria culture bioreactor upflow [Yin 2015]

References:
[Schalk 2000] Schalk, J.; de Vries, S.; Kuenen, J.G.; Jetten, M.S. Involvement of a novel hydroxylamine oxidoreductase in anaerobic ammonium oxidation (2000), Biochemistry, 39, 5405-5412.
[Shimamura 2007] Shimamura, M.; Nishiyama, T.; Shigetomo, H.; Toyomoto, T.; Kawahara, Y.; Furukawa, K.; Fujii, T. Isolation of a multiheme protein with features of a hydrazine-oxidizing enzyme from an anaerobic ammonium-oxidizing enrichment culture (2007), Appl. Environ. Microbiol., 73, 1065-1072.
[Jetten 2005] Jetten, M.S.; Cirpus, I.; Kartal, B.; van Niftrik, L.; van de Pas-Schoonen, K.T.; Sliekers, O.; Haaijer, S.; van der Star, W.; Schmid, M.; van de Vossenberg , J.; Schmidt, I.; Harhangi, H.; van Loosdrecht, M.; Gijs Kuenen, J.; Op den Camp, H.; Strous, M. 1994-2004: 10 years of research on the anaerobic oxidation of ammonium (2005), Biochem. Soc. Trans., 33, 119-123.
[Jetten 2001] Jetten, M.S.; Wagner, M.; Fuerst, J.; van Loosdrecht, M.; Kuenen, G.; Strous, M. Microbiology and application of the anaerobic ammonium oxidation ('anammox') process (2001), Curr. Opin. Biotechnol., 12, 283-288.
[Kostera 2008] Kostera, J.; Youngblut, M.D.; Slosarczyk, J.M.; Pacheco, A.A. Kinetic and product distribution analysis of NO. reductase activity in Nitrosomonas europaea hydroxylamine oxidoreductase (2008), J. Biol. Inorg. Chem., 13, 1073-1083.
[Shimamura 2008] Shimamura, M.; Nishiyama, T.; Shinya, K.; Kawahara, Y.; Furukawa, K.; Fujii, T. Another multiheme protein, hydroxylamine oxidoreductase, abundantly produced in an anammox bacterium besides the hydrazine-oxidizing enzyme (2008), J. Biosci. Bioeng., 105, 243-248.
[Fernandez 2008] Fernandez, M.L.; Estrin, D.A.; Bari, S.E. Theoretical insight into the hydroxylamine oxidoreductase mechanism (2008), J. Inorg. Biochem., 102, 1523-1530.
[Cedervall 2009] Cedervall, P.E.; Hooper, A.B.; Wilmot, C.M. Crystallization and preliminary X-ray crystallographic analysis of a new crystal form of hydroxylamine oxidoreductase from Nitrosomonas europaea (2009), Acta Crystallogr. Sect. F, 65, 1296-1298.
[MacGregor 2013] MacGregor, B.; Biddle, J.; Siebert, J.; Staunton, E.; Hegg, E.; Matthysse, A.; Teske, A. Why orange guaymas basin Beggiatoa spp. are orange: Single-filament-genome-enabled identification of an abundant octaheme cytochrome with hydroxylamine oxidase, hydrazine oxidase, and nitrite reductase activities (2013), Appl. Environ. Microbiol., 79, 1183-1190.
[Ali 2015] Ali, M.; Oshiki, M.; Awata, T.; Isobe, K.; Kimura, Z.; Yoshikawa, H.; Hira, D.; Kindaichi, T.; Satoh, H.; Fujii, T.; Okabe, S. Physiological characterization of anaerobic ammonium oxidizing bacterium 'Candidatus Jettenia caeni' (2015), Environ. Microbiol., 17, 2172-2189.
[Wang 2016] Wang, Y.; Ma, X.; Zhou, S.; Lin, X.; Ma, B.; Park, H.D.; Yan, Y. Expression of the nirS, hzsA, and hdh genes in response to nitrite shock and recovery in Candidatus Kuenenia stuttgartiensis (2016), Environ. Sci. Technol., 50, 6940-6947.
[de Almeida 2015] de Almeida, N.M.; Neumann, S.; Mesman, R.J.; Ferousi, C.; Keltjens, J.T.; Jetten, M.S.; Kartal, B.; van Niftrik, L. Immunogold localization of key metabolic enzymes in the anammoxosome and on the tubule-like structures of Kuenenia stuttgartiensis (2015), J. Bacteriol., 197, 2432-2441.
[Maalcke 2016] Maalcke, W.J.; Reimann, J.; de Vries, S.; Butt, J.N.; Dietl, A.; Kip, N.; Mersdorf, U.; Barends, T.R.; Jetten, M.S.; Keltjens, J.T.; Kartal, B. Characterization of anammox hydrazine dehydrogenase, a key N2-producing enzyme in the global nitrogen cycle (2016), J. Biol. Chem., 291, 17077-17092.
[Kartal 2011] Kartal, B.; Maalcke, W.; De Almeida, N.; Cirpus, I.; Gloerich, J.; Geerts, W.; Op Den Camp, H.; Harhangi, H.; Janssen-Megens, E.; Francoijs, K.; Stunnenberg, H.; Keltjens, J.; Jetten, M.; Strous, M. Molecular mechanism of anaerobic ammonium oxidation (2011), Nature, 479, 127-130.
[Yin 2015] Yin, X.; Qiao, S.; Yu, C.; Tian, T.; Zhou, J. Effects of reduced graphene oxide on the activities of anammox biomass and key enzymes (2015), Chem. Eng. J., 276, 106-112 .
[Peng 2019] Peng, M.W.; Yu, X.L.; Guan, Y.; Liu, P.; Yan, P.; Fang, F.; Guo, J.; Chen, Y.P. Underlying promotion mechanism of high concentration of silver nanoparticles on anammox process (2019), ACS Nano, 13, 14500-14510 .
[Dietl 2019] Dietl, A.; Maalcke, W.J.; Ferousi, C.; Jetten, M.S.M.; Kartal, B.; Barends, T.R.M. A 60-heme reductase complex from an anammox bacterium shows an extended electron transfer pathway (2019), Acta Crystallogr. Sect. D, 75, 333-341 .
[Akram 2021] Akram, M.; Dietl, A.; Mueller, M.; Barends, T.R.M. Purification of the key enzyme complexes of the anammox pathway from DEMON sludge (2021), Biopolymers, 112, e23428 .
[Akram 2019] Akram, M.; Dietl, A.; Mersdorf, U.; Prinz, S.; Maalcke, W.; Keltjens, J.; Ferousi, C.; de Almeida, N.M.; Reimann, J.; Kartal, B.; Jetten, M.S.M.; Parey, K.; Barends, T.R.M. A 192-heme electron transfer network in the hydrazine dehydrogenase complex (2019), Sci. Adv., 5, eaav4310 .